YWHAEP1 (Homo sapiens): relations recorded in Comparative Toxicogenomics Database
This database curates links between chemicals and genes. Its gene-to-gene pairs are inferred by rule, often only because both genes are linked to the same chemical, so the cited papers may not show a direct effect.

YWHAEP1 has its expression controlled by INS [PMID 28628672].
YWHAEP1 is affected by 3-isobutyl-1-methyl-7H-xanthine [PMID 28628672]; benzo[a]pyrene [PMID 32234424]; bisphenol A [PMID 31601247]; bisphenol F [PMID 28628672]; cadmium dichloride [PMID 26472689]; dexamethasone [PMID 28628672]; endosulfan [PMID 30090376]; indometacin [PMID 28628672].